Sustained AhR Activation leading to Rodent Liver Tumours (part 1 of 2)
Adverse outcome pathway 41, AOP-Wiki
OECD status: Under Review

Abstract:
An Adverse Outcome Pathway (AOP) represents the existing knowledge of a biological pathway leading from initial molecular interactions of a toxicant and progressing through a series of key events (KEs), culminating with an apical adverse outcome (AO) that has to be of regulatory relevance. An AOP based on the mode of action (MOA) of rodent liver tumor promotion by dioxin-like compounds (DLCs) has been developed and the weight of evidence (WoE) of key event relationships (KERs) evaluated using evolved Bradford Hill considerations. Dioxins and DLCs are potent aryl hydrocarbon receptor (AHR) ligands that cause a range of species-specific adverse outcomes. The occurrence of KEs is necessary for inducing downstream biological responses and KEs may occur at the molecular, cellular, tissue and organ levels. The common convention is that an AOP begins with the toxicant interaction with a biological response element; for this AOP, this initial event is binding of a DLC ligand to the AHR. Data from mechanistic studies, lifetime bioassays and approximately thirty initiation-promotion studies have established a number of substances, including dioxin-like chemicals and indole-3-carbinol from brassica vegetables, as rat liver tumor promoters. Such studies clearly show that sustained AHR activation, weeks or months in duration, is necessary to induce rodent liver tumor promotion; hence, sustained AHR activation is deemed the molecular initiating event (MIE). After this MIE, subsequent KEs are 1) changes in cellular growth homeostasis likely associated with expression changes in a number of genes and observed as development of hepatic foci and decreases in apoptosis within foci; 2) extensive liver toxicity observed as the constellation of effects called toxic hepatopathy; 3) cellular proliferation and hyperplasia in several hepatic cell types. This progression of KEs culminates in the AO, the development of hepatocellular adenomas and carcinomas and cholangiolar carcinomas. A rich data set provides both qualitative and quantitative knowledge of the progression of this AOP through KEs and the KERs. Thus, the WoE for this AOP is judged to be strong. Species-specific effects of dioxins and DLCs are well known -- humans are less responsive than rodents and rodent species differ in sensitivity between strains. Consequently, application of this AOP to evaluate potential human health risks must take these differences into account.
Please also see Becker, R.A., Patlewicz, G., Simon, T.W., Rowlands, J.C., Budinsky, R.A. 2015. The adverse outcome pathway for rodent liver tumor promotion by sustained activation of the aryl hydrocarbon receptor. Regul. Toxicol. Pharmacol. 73, 172-190: PMID: 26145830. The file is open access.

Events in order:
1. Molecular initiating event: Activation, Long term AHR receptor driven direct and indirect gene expression changes [cellular level]
2. Key event: Changes/Inhibition, Cellular Homeostasis and Apoptosis [cellular level]
3. Key event: N/A, Hepatotoxicity, Hepatopathy, including a constellation of observable effects [tissue level]
4. Key event: Alterations, Cellular proliferation / hyperplasia [tissue level]
5. Adverse outcome: Formation, Hepatocellular and Bile duct tumors [organ level]

Causal links:
- Activation, Long term AHR receptor driven direct and indirect gene expression changes -> Changes/Inhibition, Cellular Homeostasis and Apoptosis (adjacent, evidence high, quantitative understanding high)
- Changes/Inhibition, Cellular Homeostasis and Apoptosis -> N/A, Hepatotoxicity, Hepatopathy, including a constellation of observable effects (adjacent)
- N/A, Hepatotoxicity, Hepatopathy, including a constellation of observable effects -> Alterations, Cellular proliferation / hyperplasia (adjacent)
- Alterations, Cellular proliferation / hyperplasia -> Formation, Hepatocellular and Bile duct tumors (adjacent)
- Activation, Long term AHR receptor driven direct and indirect gene expression changes -> N/A, Hepatotoxicity, Hepatopathy, including a constellation of observable effects (non-adjacent, evidence high, quantitative understanding high)
- Activation, Long term AHR receptor driven direct and indirect gene expression changes -> Alterations, Cellular proliferation / hyperplasia (non-adjacent, evidence high, quantitative understanding high)
- Activation, Long term AHR receptor driven direct and indirect gene expression changes -> Formation, Hepatocellular and Bile duct tumors (non-adjacent, evidence high, quantitative understanding high)

Taxa (evidence): Rattus sp. ABTC 42503 (high), Mus sp. 2000082 (high)

Regulatory relevance (Formation, Hepatocellular and Bile duct tumors):
For many years, EPA used a cancer slope factor of 1.5 E+05 per mg/kg/d based on the Kociba et al. (1978) bioassay. Today, the toxicity critierion for TCDD and other persistent AHR ligands is based on purported reproductive and developmental effects in humans.

Overall assessment:
The Bradford Hill considerations, which is an approach consistent with the U.S. Environmental Protection Agency’s Guidelines for Carcinogen Risk Assessment available from: http://www.epa.gov/raf/publications/pdfs/CANCER_GUIDELINES_FINAL_3-25-05.PDF as well as the WHO/IPCS’s human relevance-mode-of-action framework provides the framework for putting the proposed AOP into a weight-of-evidence evaluation. These considerations include dose-response, temporality, strength, consistency, specificity and biological plausibility of the proposed association (the AOP in this case). Alternative AOP propositions must be accounted for and either ruled in or out as part of applying the Bradford Hill considerations. To finalise the Bradford Hill assessment, the AOP template requires an examination of the uncertainties, inconsistencies, data gaps, and the quantitative nature of the KE (as well as the AE and ModFs).
The Bradford Hill (BH) considerations (dose-response, temporality, strength, consistency, specificity and biological plausibility of the proposed association) form the basis for evaluating weight of evidence within the U.S. Environmental Protection Agency's Guidelines for Carcinogen Risk Assessment, the WHO/IPCS human relevance-MOA framework, the key events/dose-response frame- work (KEDRF) (Dellarco and Fenner-Crisp, 2012; Fenner-Crisp, 2012; Julien et al., 2009; Meek et al., 2003; Meek, 2008; OECD, 2013; USEPA, 2005). The BH considerations have recently been updated and additionally tailored for AOPs by the OECD to facilitate evaluations of KEs and KERs as well as the overall AOP (Meek et al., 2013, 2014a, 2014b; OECD, 2014; Becker et al., 2015).
In the tables below, we summarize the weight of evidence evaluation conducted using these AOP-tailored BH considerations of biological plausibility, essentiality and empirical evidence for the sustained AHR activation rodent liver tumor promotion AOP.

Essentiality of the key events:
The defining question contained in the OECD AOP guidance (OECD, 2014) for evaluation of essentiality is “are downstream KEs and/or the AO prevented if an upstream KE is blocked?” Overall, the evidence in support of essentiality for sustained AHR activation, the MIE, is strong. There is direct evidence of essentiality from the stop- exposure group in the cancer bioassay; the 100 ng/kg/d dose of TCDD was stopped after 30 weeks and at the 2-year termination, no statistically significant increase in tumor frequency was observed (NTP, 2006a; NTP, 2006b; NTP, 2006c). This observation also in- dicates that the MIE of sustained AHR activation requires more than 30 weeks of continuous exposure and is consistent with the general onset of hepatopathy around the same time (Hailey et al., 2005). Additional support for essentiality comes from studies that show that KEs fail to occur when AHR activity is lost through mutation, polymorphism or knockdown (Gasiewicz et al., 2008). Further- more, the loss of AHR responsivity to ligand-activation has been confirmed in reduction and/or loss of ligand-mediated gene tran- scription and resistance to TCDD-induced toxicity (Harrill et al., 2013). Conversely, constitutive AHR activity in mice increased the incidence of tumors and hepatotoxicity (Andersson et al., 2002; Brunnberg et al., 2006; Chopra and Schrenk, 2011; Moennikes et al., 2004).
Support for Essentiality of KEs | Defining Question | High (Strong) | Moderate | Weak
| Are downstream key events and/or the AO prevented if an upstream key event is blocked? [e.g., stop/reversibility studies, antagonism, knock out models, etc.) | Multiple lines of experimental evidence illustrating essentiality for several of the key events | There is at least one line of experimental evidence indicating essentiality of an important key event | Indirect or no experimental evidence of the essentiality of any of the key events
Pre-MIE: Binding of ligands to the AHR | Essentiality of the pre-MIE is Strong. Rationale: Binding to the AHR is a necessary element and downstream KEs do not occur in knock-out animals.
MIE: Sustained AHR Activation | Essentiality of the MIE is Strong. Rationale: Extensive qualitative and quantitative information showing that downstream KEs occur in with increasing time and extent of continued AHR activation
KE#1: Changes in Cellular Homeostasis and Inhibition of Apoptosis | Essentiality of the KE1 is Strong Rationale: Growth of Altered hepatic foci has been explored in many initiation-promotion studies
KE#2: Hepatoxicity, Hepatopathy | Essentiality of the KE2 is Strong Rationale: The regenerative nature of the liver is such that the extensive hepatopathy induced by sustained AHR activation leads to a highly proliferative environment in the liver.
KE#3: Alterations in Cellular Proliferation/Hyperplasia | Essentiality of the KE3 is Strong Rationale: Hyperplasia has been strongly linked to the induction of cancer in many systems.

Weight of evidence:
This section provides brief descriptions of the essentiality of each of the KEs and the biological plausibility, empirical support and any uncertainties or inconsistencies in the key event relationships (KERs). These descriptions are consistent with the table presented in the AOP User’s Guide from OECD. Whilst the overall confidence in the AOP as a result of these evaluations is high, the challenge is to apply this knowledge for a regulatory purpose. An additional section is included below on the Application of the AOP. This provides a discussion of the possible regulatory uses of this AOP.
Empirical Evidence
The OECD AOP guidance (OECD, 2014) for evaluation of empirical evidence focuses on dose-response, temporality and incidence concordance. Defining questions include: “Does the empirical evidence support that a change in KEup leads to an appropriate change in KEdown? Does KEup occur at lower doses and earlier time points than KEdown and is the incidence of KEup > than that for KEdown?” Highly consistent dose-response relationships (KERs) along the sequence of KEs in this AOP exhibit dose- and time-concordance. This consistency in the concordance of both temporality and incidence supports a weight of evidence determination of high for the empirical evidence underpinning this AOP.
When the KEs and associative events are placed in sequential order based on dose and temporality, the dose-response slopes from Hill dose-response model fits of the data increase in value. Thus, the later KEs occur with a steeper slope than early KEs and the number of KEs observed increases as a function of dose and time (Simon et al., 2009; Budinsky et al., 2014).
Induction of xenobiotic metabolizing enzymes is one the earliest and most sensitive responses to AHR activation (Budinsky et al., 2010; Silkworth et al., 2005). Xenobiotic metabolizing enzyme induction reflects acute transcriptional and proteomic changes that are more aligned with the concept of a pre-MIE and thus provides an associative event for AHR activation. Since measurable enzyme induction persists for at least one year, we used the AUC of a biomarker for this enzyme induction as a measure of sustained AHR activation. Both Hill equation coefficients and half maximal concentrations increase with increasing values of sustained AHR activation and reflect dose-dependent transitions as KEs occur at the various levels of biological organization (Simon et al., 2009; Budinsky et al., 2014).
The dose-response temporality table above depicts the KEs increasing in frequency in both dose and time (Meek et al., 2013; Simon et al., 2014). This table is an essential requirement of the human relevance MOA framework and is recommended in the OECD AOP guidance (OECD, 2014). Here, the value of the sustained AHR activation index has been provided for each dose-time combination. One can easily see the increase in sustained AHR activation due to the increase in dose going down the table and the increase in duration going across the table.
The need for AHR activation for a sustained period of time, i.e. temporal concordance, is supported by the stop-exposure group in the TCDD cancer bioassay, which showed that when the administration of 100 ng/kg/d TCDD was stopped after 30 weeks, a statistically significant increase in tumor frequency was not observed (NTP, 2006a). This observation also indicates that the AHR activation needs to be sustained for more than 30 weeks for KE#2 to occur (Hailey et al., 2005).
Concordance of dose-response relationships
Dose-Time Concordance Table
Empirical evidence: application of the dose and temporal concordance AOP weight of evidence considerations for Key Events (KEs) at dose/time combination. This table is based on NTP (2006a), Teeguarden et al. (1999) and Maronpot et al. (1993). The dose in the left most column shows the range of average liver concentration (ng/kg) from 14 weeks to 2 years from NTP (2006a). The number in parentheses is the administered gavage dose in ng/kg/d. The numerical value of the sustained AHR activation index (ppb-weeks) is shown for each dose/time combination; the calculation of this value is described on the MIE page.
Dose | Increasing Time -->
| Weeks to Months (14 wk) | Months (31 wk) | 1 yr (53 wk) | 2 yr (104 wk)
5-20 (0.1)** | 0.1 ppb-wk | 0.5 ppb-wk | 1 ppb-wk | 2.4 ppb-wk
100-200 (1)** | 1.7 ppb-wk | 4.7 ppb-wk | 8.8 ppb-wk | 19 ppb-wk
450-650 (3)** | 4.3 ppb-wk | 11 ppb-wk | 19 ppb-wk | 40 ppb-wk
1500-2000 (10) | MIE = 8.3 ppb-wk Apoptosis Inhibition (KE#1) | MIE = 19 ppb-wk Apoptosis Inhibition (KE#1)(presumed) | MIE = 34 ppb-wk | MIE = 69 ppb-wk Toxic Hepatopathy (KE#2) Hyperplasia/Proliferation (KE#3)
3500-4200 (22) | MIE = 11 ppb-wk Apoptosis Inhibition (KE#1)(presumed) | MIE = 24 ppb-wk Apoptosis Inhibition (KE#1)(presumed) | MIE = 42 ppb-wk | MIE = 83 ppb-wk Toxic Hepatopathy (KE#2) Hyperplasia/Proliferation (KE#3)
7000-8000 (46) | MIE = 12 ppb-wk Apoptosis Inhibition (KE#1)(presumed) | MIE = 27 ppb-wk Apoptosis Inhibition (KE#1)(presumed) | MIE = 47 ppb-wk Toxic Hepatopathy (KE#2) | MIE = 93 ppb-wk Toxic Hepatopathy (KE#2) Hyperplasia/Proliferation (KE#3) Cholangiocarcinomas (AO)
15000-17000 (100) | MIE = 13 ppb-wk Apoptosis Inhibition (KE#1) | MIE = 29 ppb-wk Apoptosis Inhibition (KE#1) Toxic Hepatopathy (KE#2) | MIE = 50 ppb-wk Toxic Hepatopathy (KE#2) Hyperplasia/Proliferation (KE#3) | MIE = 98 ppb-wk Toxic Hepatopathy (KE#2) Hyperplasia/Proliferation (KE#3) Cholangiocarcinomas (AO) Hepatic Adenomas (AO)
-
- these dose levels are insufficient to induce the degree of sustained AHR activation necessary to exceed the threshold of homeostasis/adaptation; exceeding this threshold is required to trigger the MIE.
When the KEs and associative events are placed in sequential order based on dose and temporality, the dose-response slopes from Hill dose-response model fits of the data increase in value. Thus, the later KEs occur with a steeper slope than early KEs and the number of KEs observed increases as a function of dose and time (Table 2) (Simon et al., 2009; Budinsky et al., 2014).
Induction of xenobiotic metabolizing enzymes is one the earliest and most sensitive responses to AHR activation (Budinsky et al., 2010; Silkworth et al., 2005). Xenobiotic metabolizing enzyme in- duction reflects acute transcriptional and proteomic changes that are more aligned with the concept of a pre-MIE and thus provides an associative event for AHR activation. Since measurable enzyme induction persists for at least one year, we used the AUC of a biomarker for this enzyme induction as a measure of sustained AHR activation. Both Hill equation coefficients and half maximal concentrations increase with increasing values of sustained AHR activation and reflect dose-dependent transitions as KEs occur at the various levels of biological organization (Simon et al., 2009; Budinsky et al., 2014).
The table shown above is the dose-response temporality table and depicts the KEs increasing in both dose and time (Meek et al., 2013; Simon et al., 2014). This table is an essential requirement of the human relevance MOA framework and is recommended in the OECD AOP guidance (OECD, 2014). Here, the value of the sustained AHR activation index has been provided for each dose-time combination. One can easily see the increase in sustained AHR activation due to the increase in dose going down the table and the increase in duration going across the table.
The need for AHR activation for a sustained period of time, i.e. temporal concordance, is supported by the stop-exposure group in the TCDD cancer bioassay, which showed that when the administration of 100 ng/kg/d TCDD was stopped after 30 weeks, a statistically significant increase in tumor frequency was not observed (NTP, 2006a). This observation also indicates that the AHR activation needs to be sustained for more than 30 weeks for KE#2 to occur (Hailey et al., 2005).
Support for the Biological Plausibility of the KERs
The OECD AOP guidance (OECD, 2014) for evaluation of biological plausibility of an AOP provides this defining question for evaluating biological plausibility: “is there a mechanistic (i.e., structural or functional) relationship between KEup and KEdown consistent with established biological knowledge?” Under the OECD guidance, a high degree of confidence is afforded when there is an established mechanistic basis and “extensive understanding of the KER based on extensive previous documentation and broad acceptance.” For biological plausibility, for this AOP, the WoE for each KER is judged to be strong, as is the WoE for the overall AOP.
All the elements in this AOP are strongly associated with the biological steps and elements of carcinogenesis (Hanahan and Weinberg, 2011). First, there is extensive body of mechanistic evi- dence in support the biological plausibility of this MOA (see recent review by Budinsky et al., 2014). Further, the relationships between sustained AHR activation and 1) decreased intrafocal apoptosis (KE#1); 2) increased cell proliferation (KE#2); 3) toxic hepatopathy (KE#3); and 4) eventual tumor formation (AO) are evident from a surfeit of published studies (e.g., Fig. 4). Moreover, overall consistency with knowledge of the pathogenesis of liver tumor promo- tion is supported by replication of events related to tumor promotion across different laboratories and the multiple lines of evidence for sustained AHR activation acting as a mechanism of liver tumor promotion. Thus, the AOP is well supported by the KEs, consistent with the biology of carcinogenesis and the events of tumor promotion (Dietrich and Kaina, 2010; Gasiewicz et al., 2008; Roberts et al., 1997).
The unique sensitivity of the female rat response suggests a possible role for estrogen as a modulating factor in the tumorigenic MOA. Estrogen is an established co-promoter of tumorigenesis and thus may play a role in the MOA (Graham et al., 1988; Hiraku et al., 2001; Lucier et al., 1991; Vickers and Lucier, 1996; Vickers et al., 1989). Crosstalk between the AHR pathway and the estrogen receptor pathway may also be a contributing factor (Matthews and Gustafsson, 2006). Such receptor mediated cross talk is consistent with the sustained AHR MOA.
Support for Biological Plausibility of KERs | Defining Question | High (Strong) | Moderate | Weak
| a) Is there a mechanistic (i.e., structural or functional) relationship between KEup and KEdown consistent with established biological knowledge? | Extensive understanding of the KER based on extensive previous documentation and broad acceptance (e.g., mutation leading to tumors) -Established mechanistic basis | The KER is plausible but scientific understanding is not completely established. | Only limited or indirect evidence for KER (i.e., based on empirical support, only (See 3.)
Binding of Ligands to the AHR leading to sustained activation of the AHR | Biological Plausibility of the pre-MIE => MIE is Strong Rationale: Long-established knowledge of and extensive research on dioxin-like chemicals and other AHR ligands.
Sustained AHR Activation directly leading to Changes in Cellular Homeostasis and Inhibition of Apoptosis | Biological Plausibility of MIE => KE1 is Strong. Rationale: Direct empirical evidence showing continued application of AHR activators leads to growth alteration of altered hepatic foci.
Sustained AHR Activation indirectly leading to Hepatoxicity and Hepatopathy | Biological Plausibility of MIE => KE2 is Strong Rationale: Long established knowledge : Empirical data from two-year bioassays using AHR activation and sustained administration
Sustained AHR Activation indirectly leading to Alterations in Cellular Proliferation and Hyperplasia | Biological Plausibility of MIE => KE3 is Strong Rationale: Empirical data from two-year bioassays using AHR activation and sustained administration
Sustained AHR Activation indirectly leading to Hepatocellular Adenomas and Cholangiocarcinomas | Biological Plausibility of MIE => AO is Strong Rationale: Empirical data from two-year bioassays using AHR activation and sustained administration
Uncertainties, Inconsistencies and Conflicting Evidence for KERs and the AOP
The evidence supporting the KERs and AOP is strong. Alternative MOA(s) or KEs and KE elements can be examined to help ascertain the confidence in the MOA considered most likely (Boobis et al., 2006, 2008, 2009; Cohen et al., 2003; Cohen et al., 2004; Julien et al., 2009; Meek et al., 2003; Meek, 2008; Seed et al., 2005; Sonich-Mullin et al., 2001; USEPA, 2005).
One such alternative MOA would be that DLCs act to produce liver tumors in rodents by a mutagenic mechanism. However, there is substantial evidence that DLCs are neither mutagenic nor genotoxic compounds and thus do not act by a mutagenic MOA (Bock and Kohle, 2005; Dragan and Schrenk, 2000; Knerr et al., 2006; Poland and Glover, 1979; Randerath et al., 1990; Schwarz et al., 2000; Turteltaub et al., 1990; Wassom et al., 1977; Whysner and Williams, 1996).
Effects on gap junctions or induction of oxidative stress are two other potential mechanisms. TCDD disrupts normal gap junction activity and intercellular communication in rat primary hepatocytes and WB-344 cells (Andrysík et al., 2013; Bager et al., 1997; Herrmann et al., 2002; Weiss et al., 2008). Further research is needed to understand the contribution of this mechanism to DLC- induced rodent liver tumor formation. Oxidative stress appears less likely as an alternative MOA and may be a late-occurring associative event due to continued high activity of phase 1 mixed function oxidases and accompanying cytotoxicity.
In summary, the WoE in support of sustained AHR activation leading to changes in cellular growth homeostasis and eventually promotion of liver tumors in rodents is strong. The WoE supporting the alternative MOAs is much weaker.
Uncertainty and Conflicting Evidence for KERs and AOP | Defining Question | High (Strong) | Moderate | Weak
| Are there inconsistencies in empirical support across taxa, species which don’t align with appropriate pattern for hypothesized KERs and AOP? Are there significant knowledge gaps or uncertainties with regard to the relationship between the KEs and overall AOP? | No (or very few) knowledge gaps or inconsistent / conflicting lines of evidence.) | Some inconsistent evidence but which can be explained by factors such as experimental design, technical considerations, differences among laboratories, etc.) | Contradictory evidence in for which no plausible explanation is known.
Binding of Ligands to the AHR leading to sustained activation of the AHR | Inconsistencies / Uncertainties of Pre-MIE => MIE is Strong Rationale: Highly certain. While a large number of ligands bind to and activate the AHR, only the biologically persistent ligands, such as dioxin-like chemicals produce the MIE, sustained AHR activation
Sustained AHR Activation directly leading to Changes in Cellular Homeostasis and Inhibition of Apoptosis | Inconsistencies / Uncertainties of MIE => KE1 is Strong. Rationale: A large number of initiation-promotion studies with TCDD or other dioxin-like chemicals documented changes in both cell proliferation and inhibition of apoptosis within alterered hepatic foci.
Sustained AHR Activation indirectly leading to Hepatoxicity and Hepatopathy | Inconsistencies / Uncertainties of MIE => KE2 is 'Strong Rationale: Although the exact mechanism is not known, sustained AHR activation often leads to increased concentrations of ROS that may be a factor in generating cytotoxicity. Hepatopathy is common effect of sustained adiministration of AHR activators.
Sustained AHR Activation indirectly leading to Alterations in Cellular Proliferation and Hyperplasia | Inconsistencies / Uncertainties of MIE => KE3 is Strong Rationale: All the biologically persistent AHR activators such as DLCs damage the liver to a sufficient extent that a proliferative/regenerative environment is created in the organ.
Sustained AHR Activation indirectly leading to Hepatocellular Adenomas and Cholangiocarcinomas | Inconsistencies / Uncertainties of MIE => AO is Strong Rationale: These tumors are outcomes of the AHF growth in KE#1 and the increased proliferation in KE#3. Both are induced by the MIE, sustained AHR activation. A large number of bioassays have documented the fact that persistent AHR ligands produce liver tumors in rodents.

Quantitative considerations:
While binding of ligand to the AHR is identified as a pre-MIE, sustained AHR activation by persistent ligands such as DLCs is linked qualitatively and quantitatively to both downstream KEs and the AO. These linkages notwithstanding, additional work is needed to develop and evaluate such a prediction model before the MIE of sustained AHR activation can be used in a quantitative prediction model of the AO. Any prediction model based on this AOP needs to consider the unique aspects of the AHR and its response to DLCs, including the involvement of initiated or partially differentiated stem cells, and such a model would need evaluation/validation for its intended use (Cox et al., 2014; Patlewicz et al., 2015).

Potential applications:
The OECD guidance for AOP development (OECD, 2013) suggests a number of potential uses for AOPs. These include 1) category formation for read-across, 2) integrated approaches for testing and assessment 3) development or refinement of test methods such as OECD test guidelines and 4) hazard identification (classification/ labeling) and risk assessment. The use of a specific AOP for any one or more of these applications depends on scientific confidence in the AOP for each specific use. An AOP can offer practical utility in certain applications even if confidence is not sufficient to quantitatively predict the AO from the MIE. Application of the sustained AHR activation AOP for several applications was described in brief in Patlewicz et al. (2015); Below the application of and confidence in this AOP is discussed in more detail.
Which Key Events can be used to predict the AO?
To date, no quantitative models have been developed to predict the adverse outcome from AHR activation by ligand binding. With the exception of DLCs, PCDDs, PCDFs and co-planar PCBs, this predictive capability is highly uncertain for the plethora of AHR ligands. For example, indole 3-carbinol is an AHR ligand occurring in cruciferous vegetables and acts as a cancer chemopreventive agent. In the stomach, indole 3-carbinol forms 3,3- diinolylmethane, a potent AHR ligand that has shown promise for preventing tumor reoccurrence in humans (Banerjee et al., 2011). Dietary administration of indole-3-carbinol for 23 weeks inhibited tumor formation in rats initiated with diethylnitrosamine (Tanaka et al., 1990). However, also in diethylnitrosamine-initiated rats, prolonged indole 3-carbinol administration (>26 weeks) increased the progression of altered hepatic foci to hepatocellular adenomas (Yamamoto et al., 2013). A recent NTP 2-year cancer bioassay failed to demonstrate indole 3-carbinol as a liver tumor promoter in fe- male rats (NTP, 2014). Furthermore, endogenous AHR ligands and naturally occurring exogenous ligands occurring in foods have cancer-preventive properties and likely contribute to a relatively high level of AHR activation activity in human blood (Connor et al., 2008; Navarro et al., 2009, 2011; Peterson et al., 2009; Wincent et al., 2009). These naturally occurring and endogenous ligands induce both their own metabolism and that of other AHR ligands through increased induction of xenobiotic metabolizing enzymes. The transient metabolic increase may be one aspect of the pre- ventive effect against sustained AHR activation that would lead to KEs related to liver tumor promotion.
Neither binding of ligand to the AHR nor short-term transcriptional changes and cellular responses are sufficient to produce liver tumors in rats. Strains of rats that show resistance towards the toxic and carcinogenic effects of DLCs express different genomic profiles outside of the conserved core battery response (Boutros et al., 2011; Yao et al., 2012). Acute genomic changes do not appear to be pre- dictive for the cancer endpoint (Fielden et al., 2011; Ovando et al., 2010). AHR activation-induced transcriptional changes occur within hours of ligand activation; yet the subsequent KEs and AO require months of sustained AHR activation for tumors to occur. Hence, the distinction between short-term and sustained activation of the AHR is an important one and AHR activation must be sus- tained for more than 30% of the rodent lifespan to result in tumor promotion.
While binding of ligand to the AHR is identified as a pre-MIE, sustained AHR activation by persistent ligands such as DLCs is linked qualitatively and quantitatively to both downstream KEs and the AO. These linkages notwithstanding, additional work is needed to develop and evaluate such a prediction model before the MIE of sustained AHR activation can be used in a quantitative prediction model of the AO. Any prediction model based on this AOP needs to consider the unique aspects of the AHR and its response to DLCs, including the involvement of initiated or partially differentiated stem cells, and such a model would need evaluation/validation for its intended use (Cox et al., 2014; Patlewicz et al., 2015).
Using this AOP for grouping chemicals into chemical categories for read-across
Without some measure of sustained activation, the use of pre- MIEs for any purpose other than preliminary screening is problematic as a predictive criteria for liver tumor promotion. Evidence clearly shows it is the combination of sustained AHR activation and the subsequent biological changes involving complex parenchymal and non-parenchymal cell interactions that underlie the hepatotoxicity, the increase in cell proliferation and the apical tumor response. Hence, the MIE is defined as sustained AHR activation, and not simply AHR activation. In addition, the promiscuity of the AHR and the species- and strain-specificity of the initial genomic responses suggest that category development may prove a challenge (Denison, 2011; Dere, 2011).